Protoporphyrin-IX biosynthesis in Hamiltonella defensa subsp. Acyrthosiphon pisum (strain 5AT)

Class: Porphyrin-containing compound metabolism

Sub-pathway: 5-aminolevulinate from L-glutamyl-tRNA(Glu)
Step 2 of 2: Glutamate-1-semialdehyde 2,1-aminomutase, gene hemL (HDEF_1725), UniProt C4K6Y5, EC 5.4.3.8
  (S)-4-amino-5-oxopentanoate = 5-aminolevulinate [RHEA:14265]
  Cofactors: pyridoxal 5'-phosphate
  Location: Cytoplasm
  Evidence for the pathway: by sequence model

Sub-pathway: coproporphyrinogen-III from 5-aminolevulinate
Step 2 of 4: Porphobilinogen deaminase, gene hemC (HDEF_0703), UniProt C4K4E3, EC 2.5.1.61
  4 porphobilinogen + H2O = hydroxymethylbilane + 4 NH4(+) [RHEA:13185]
  Cofactors: dipyrromethane
  Function: Tetrapolymerization of the monopyrrole PBG into the hydroxymethylbilane pre-uroporphyrinogen in several discrete steps.
  Evidence for the pathway: by sequence model
Step 4 of 4: Uroporphyrinogen decarboxylase, gene hemE (HDEF_2274), UniProt C4K8F9, EC 4.1.1.37
  uroporphyrinogen III + 4 H(+) = coproporphyrinogen III + 4 CO2 [RHEA:19865]
  Location: Cytoplasm
  Function: Catalyzes the decarboxylation of four acetate groups of uroporphyrinogen-III to yield coproporphyrinogen-III.
  Evidence for the pathway: by sequence model
